Organism: Homo sapiens
Source: CollecTRI2 (part 2 of 6)
Regulator class: DNA-binding transcription factor
Content: signed links from curated resources and from text mining of abstracts (ExTRI2); counts in brackets are statements of an increase or a decrease

Activated targets, continued:
- GDF15: ExTRI2, HTRI, TRRUST, NTNU Curated, DoRothEA_A (74 up, 1 down); PMID 10618379, 10777512, 11994274, 15750621, 26004619, 7741419, 21586550, 23192887 and 63 more
- GFAP: ExTRI2 (2 up, 0 down); PMID 25752945, 20221446, 17599090
- GGH (gamma-glutamyl hydrolase): ExTRI2, HTRI (2 up, 0 down); PMID 16980608, 23940366
- GH1: ExTRI2, GEREDB, NTNU Curated (2 up, 2 down); PMID 9360971, 23940366, 34909519
- GHRLOS: ExTRI2 (3 up, 0 down); PMID 33968785
- GINS2: ExTRI2; PMID 25348432
- GK: ExTRI2; PMID 24280180
- GKN2: ExTRI2; PMID 34970791
- GLB1: ExTRI2 (6 up, 0 down); PMID 21973212, 36555751, 30093397, 36675156, 22377766, 16171786, 11708215
- GLIPR1: ExTRI2, GEREDB (3 up, 0 down); PMID 14871827, 28799673, 11971968, 18199537, 26302043, 21933889, 21512508, 22025562 and 2 more
- GLIS2: ExTRI2; PMID 32483180
- GLRX (glutaredoxin): ExTRI2; PMID 34676202, 30140002
- GLS2: ExTRI2, SIGNOR, GEREDB (13 up, 0 down); PMID 22307140, 20351271, 20378837, 24330717, 30892598, 20729871, 24359630, 27484708 and 8 more
- GML: ExTRI2, TRRUST, TFactS, DoRothEA_A (8 up, 1 down); PMID 10717525, 10527072, 14720320, 10628393, 9425296, 9169150, 9315106, 37223539 and 1 more
- GMNC: ExTRI2; PMID 8168277
- GOT1: ExTRI2; PMID 24280180
- GPNMB: ExTRI2, HTRI, TRRUST, GEREDB, DoRothEA_A (2 up, 0 down); PMID 15684612, 22290289, 17845721
- GPR87: ExTRI2, GEREDB, NTNU Curated; PMID 19602589, 20686680, 15940259
- GPT: ExTRI2; PMID 25105592
- GPX1: ExTRI2, HTRI, DoRothEA_A (11 up, 0 down); PMID 16980608, 28580901, 24063548, 24090840, 15059885, 19951064, 28673515, 23748877 and 6 more
- GPX2: ExTRI2; PMID 16446369
- GSDME: NTNU Curated; PMID 16897187
- GSK3B: ExTRI2 (2 up, 1 down); PMID 14647429, 24341977, 29631413, 23729362
- GSTT1: ExTRI2; PMID 15006924
- GTF2H5 (general transcription factor IIH subunit 5): ExTRI2; PMID 32540359
- GTPBP4: ExTRI2; PMID 26015807, 20308539
- HAMP: ExTRI2, HTRI, NTNU Curated (7 up, 0 down); PMID 17593032, 34935583, 36377597
- HBEGF: ExTRI2, NTNU Curated (7 up, 0 down); PMID 11296226, 23314357, 12411481
- HDAC5: ExTRI2 (2 up, 0 down); PMID 12019172, 38102691
- HEPACAM: ExTRI2; PMID 18845560
- HEPHL1: ExTRI2; PMID 32641480
- HGF: ExTRI2, GEREDB, DoRothEA_A (5 up, 0 down); PMID 9023107, 17216187, 28461158
- HIC1: ExTRI2, TFactS, DoRothEA_A (9 up, 3 down); PMID 16301995, 19491197, 7585125, 17079468, 11073960, 27935866, 24992983, 10051471 and 2 more
- HIPK2: ExTRI2, TRRUST, DoRothEA_A (4 up, 3 down); PMID 11740489, 17349959, 21691232, 18974774, 19638586, 19714248, 14990717, 25944899 and 3 more
- HLA-DRB1: NTNU Curated; PMID 15964798
- HLA-DRB4: ExTRI2 (10 up, 1 down); PMID 16529749, 27543608, 14654992, 11956107, 20019240, 11495702, 36185307, 16227412 and 4 more
- HLA-DRB6: ExTRI2; PMID 9455799
- HMOX1: ExTRI2, NTNU Curated (19 up, 5 down); PMID 21552291, 24366007, 37415103, 22899716, 29755668, 31039479, 14647439, 33383653 and 6 more
- HMOX2: ExTRI2 (2 up, 0 down); PMID 18315954
- HNF1B: ExTRI2; PMID 28807937
- HNRNPK: ExTRI2 (3 up, 1 down); PMID 17372198, 16953238, 32559497, 19249676, 16360036
- HOXB3: ExTRI2; PMID 32789469
- HPRT1: ExTRI2 (3 up, 2 down); PMID 33812866, 9175647, 12775760, 8590759, 21055411, 7652162, 9008205, 8333854 and 5 more
- HRK (harakiri, BCL2 interacting protein): ExTRI2 (2 up, 0 down); PMID 21564512, 20418912
- HSD17B4: ExTRI2; PMID 17018618
- HSF1: ExTRI2, TRRUST (2 up, 1 down); PMID 20180806, 34188043, 26754925, 35006040
- HSF2: ExTRI2 (2 up, 0 down); PMID 28796250
- HSP90AA1: ExTRI2 (2 up, 2 down); PMID 15284248, 15856024, 31023317, 32640214, 24191708, 35652230
- HSPB1 (heat shock protein family B (small) member 1): ExTRI2 (5 up, 1 down); PMID 11004667, 15856024, 25944917, 15370972, 22004109, 20065497
- HSPB2 (heat shock protein family B (small) member 2): ExTRI2 (2 up, 0 down); PMID 24859470, 22982087
- HSPB7 (heat shock protein family B (small) member 7): ExTRI2; PMID 24585183
- HSPE1: ExTRI2; PMID 12907638
- HSPH1: ExTRI2; PMID 15856024
- HTRA2: ExTRI2 (6 up, 0 down); PMID 24662565, 17488272, 12569127
- HTT: ExTRI2, GEREDB, NTNU Curated, DoRothEA_A (3 up, 0 down); PMID 15996546, 16978870, 16278683, 18585004, 27206983, 22399227
- IAPP: ExTRI2; PMID 2138726
- ICAM1: ExTRI2, GEREDB (20 up, 2 down); PMID 17786042, 12660163, 15247038, 30838022, 26055447, 22562265, 15711569, 23201429 and 3 more
- ICAM2: ExTRI2 (5 up, 1 down); PMID 27556181, 32212809, 26609266
- IDE: ExTRI2; PMID 25945652
- IER5: ExTRI2; PMID 31669744, 26754925
- IFI16 (interferon gamma inducible protein 16): ExTRI2, HTRI, TRRUST, TFactS, GEREDB, DoRothEA_A (12 up, 0 down); PMID 18974396, 11146555, 32032660, 21573174, 27063514, 15728246, 28990231, 17981541 and 1 more
- IFNA1: ExTRI2; PMID 35759659, 36933950
- IFNB1: ExTRI2 (3 up, 0 down); PMID 36638783, 24180280, 30784764
- IFNG: ExTRI2 (4 up, 2 down); PMID 28039262, 16391798, 16998881, 33057635, 31506076, 17096832
- IGFBP1: ExTRI2, GEREDB; PMID 18056423, 18285608
- IGFBP2: ExTRI2 (3 up, 1 down); PMID 17102589, 33393496
- IGFBP3: ExTRI2, TRRUST, TFactS, GEREDB, DoRothEA_A (48 up, 5 down); PMID 10101800, 20003326, 7566179, 15769996, 17310850, 17102589, 16697107, 26378048 and 44 more
- IGFBP7: ExTRI2, GEREDB (8 up, 0 down); PMID 19638426, 34634383, 21095038, 28362428, 18701096
- IGHM (immunoglobulin heavy constant mu): GEREDB; PMID 1924360
- IGKV2-19: ExTRI2; PMID 9223279
- IGSF9 (immunoglobulin superfamily member 9): ExTRI2 (3 up, 0 down); PMID 36088502
- IKBIP: ExTRI2, NTNU Curated; PMID 15389287, 19881289
- IL15: ExTRI2, GEREDB (3 up, 4 down); PMID 9862562, 37071397, 37467495
- IL1A: ExTRI2; PMID 9389710
- IL23A: ExTRI2; PMID 11106750, 9694807, 25125259
- IL2RA: ExTRI2; PMID 9389710
- IL38: ExTRI2; PMID 35942891
- IL4R: ExTRI2 (2 up, 0 down); PMID 14678968
- IL7: ExTRI2; PMID 32032660
- ING2: ExTRI2 (2 up, 4 down); PMID 19962781, 18451145, 16465410, 11481424
- ING4: ExTRI2; PMID 27484725
- ING5: ExTRI2 (3 up, 0 down); PMID 35747809, 36425530, 23576563
- INKA2: ExTRI2 (2 up, 0 down); PMID 31081062
- INPP5D (inositol polyphosphate-5-phosphatase D): ExTRI2; PMID 25961455, 15940259, 23518503
- INS: ExTRI2; PMID 3297644, 23269546
- INTS9: ExTRI2; PMID 37537630
- IP6K2: ExTRI2; PMID 33767863
- IQGAP1: ExTRI2; PMID 29125886
- IRF2BP2: ExTRI2; PMID 19042971
- IRF5: ExTRI2, GEREDB, DoRothEA_A (5 up, 0 down); PMID 20507321, 11973653, 22978174, 14559832, 28794023, 26833899, 21994612, 25557482
- IRF7: ExTRI2; PMID 25505178
- IRF9: ExTRI2 (5 up, 0 down); PMID 22978174, 19275889, 9892649, 16140041, 23599430, 12771027, 12170778, 21994612
- ISCU (iron-sulfur cluster assembly enzyme): ExTRI2; PMID 26560363
- ISG15: ExTRI2 (5 up, 0 down); PMID 22978174, 37058744, 11462054, 27545325, 21994612, 15684817
- ISG20: ExTRI2; PMID 37058744
- ISYNA1: ExTRI2 (2 up, 1 down); PMID 27035231, 32779876, 30861650, 15858344
- ITGA7: ExTRI2 (2 up, 0 down); PMID 37509669
- ITGAV: ExTRI2 (2 up, 1 down); PMID 29743605, 17984113
- ITGB4: ExTRI2 (2 up, 0 down); PMID 26223322, 18959757
- ITIH5: ExTRI2 (2 up, 0 down); PMID 33935281, 37431189
- JAK2: ExTRI2, DoRothEA_A (2 up, 0 down); PMID 15358195, 31506076, 32013587
- JMY: ExTRI2; PMID 30833811
- JUN: ExTRI2 (8 up, 4 down); PMID 10529369, 18448277, 30044176, 9661907, 12775760, 1409626, 11325852, 17174366 and 7 more
- KAT5: ExTRI2; PMID 25865756
- KATNA1: ExTRI2; PMID 31715301
- KCNQ1: ExTRI2; PMID 11891335
- KDM2A: ExTRI2; PMID 33024266
- KDM2B (lysine demethylase 2B): ExTRI2; PMID 25273595
- KDM4B (lysine demethylase 4B): ExTRI2, SIGNOR (4 up, 0 down); PMID 28073943, 23376847, 17982676
- KDM4C: ExTRI2; PMID 37848946
- KDM6A: ExTRI2; PMID 28483946
- KHSRP: ExTRI2 (2 up, 0 down); PMID 28729028, 27347849
- KIF18B (kinesin family member 18B): ExTRI2; PMID 37259613
- KIF5A: ExTRI2; PMID 38028604
- KITLG: ExTRI2, GEREDB (2 up, 0 down); PMID 18641651, 24120139, 33558336, 25220285
- KLF15: ExTRI2; PMID 30036111
- KLF17: ExTRI2, NTNU Curated (3 up, 1 down); PMID 25111898, 25911104
- KLF4: ExTRI2, GEREDB, NTNU Curated (11 up, 5 down); PMID 19503094, 10749849, 20972454, 12427745, 23404342, 22389628, 19826046, 35774082 and 4 more
- KLF6: ExTRI2, NTNU Curated (7 up, 6 down); PMID 12673251, 18174288, 21147133, 32733026, 30868974
- KLHL20: ExTRI2; PMID 37011832
- KLHL4: ExTRI2 (3 up, 0 down); PMID 32753315
- KLK6: ExTRI2; PMID 27863404
- KLLN: ExTRI2 (3 up, 0 down); PMID 22580995, 30245854, 18385383, 25945611, 26673699, 31269460, 34878965, 21177507
- KLRK1: ExTRI2 (2 up, 0 down); PMID 33303573, 31040907
- KPNA2: ExTRI2; PMID 31127650, 23817466
- KRT18: ExTRI2; PMID 24486524
- KRT8: ExTRI2, NTNU Curated, DoRothEA_A (8 up, 0 down); PMID 8615594, 18822384, 8712687
- LAMC2: ExTRI2; PMID 30381462
- LAMP2: ExTRI2; PMID 37603525
- LAMP5: ExTRI2; PMID 37603525
- LATS1: ExTRI2; PMID 26815349
- LATS2: ExTRI2 (3 up, 2 down); PMID 17015431, 18391985, 19332559, 17695719, 16564011, 17711579
- LCN15: ExTRI2; PMID 32675277
- LFNG: ExTRI2; PMID 28938159
- LGALS4: ExTRI2 (2 up, 0 down); PMID 20040911, 15920103
- LGALS7: ExTRI2, NTNU Curated (5 up, 2 down); PMID 23967302, 25277199, 24789216, 23658821, 23530091, 10500176, 19596268, 17283157
- LGMN: ExTRI2 (3 up, 0 down); PMID 23942113, 26462467, 28956004, 33948354
- LHPP: ExTRI2; PMID 35796893
- LIF: ExTRI2, CytReg, GEREDB, NTNU Curated, DoRothEA_A (10 up, 4 down); PMID 19907922, 18046411, 15193492, 22032922, 21402718, 22917899, 25323535, 23013791 and 4 more
- LIG4 (DNA ligase 4): ExTRI2; PMID 25698579
- LIMA1 (LIM domain and actin binding 1): ExTRI2 (2 up, 0 down); PMID 28093207
- LIN28B: ExTRI2; PMID 24662829
- LINC-PINT: ExTRI2 (13 up, 0 down); PMID 31417274, 29078818, 35019222, 31981466, 34474342, 32289665, 31010333, 32632453 and 5 more
- LINC-ROR: ExTRI2; PMID 23208419
- LINC00665: ExTRI2; PMID 36416364
- LITAF: ExTRI2, TFactS, GEREDB, DoRothEA_A (10 up, 3 down); PMID 10321740, 15197774, 17283168, 21663590, 12569576, 27764808, 16212649, 11274176 and 3 more
- LMNA: ExTRI2 (2 up, 0 down); PMID 17372198, 36461070, 30728349
- LPIN1: ExTRI2; PMID 22055193, 16837177
- LPP: ExTRI2; PMID 24681953
- LRP6: ExTRI2; PMID 22421157
- LRRC8A: ExTRI2; PMID 30318853
- LRRK2: ExTRI2; PMID 34306319
- LSR: ExTRI2; PMID 18647386, 17975147, 11402317
- LY6D: ExTRI2; PMID 23075424
- MAF: ExTRI2, NTNU Curated (3 up, 0 down); PMID 22827438, 30636605
- MAGEH1: ExTRI2 (4 up, 0 down); PMID 17393088
- MAP1LC3A: ExTRI2 (7 up, 6 down); PMID 20937856, 22676643, 37354609, 25198662, 30231606, 21274377, 24874742, 27273382 and 6 more
- MAP1LC3B: ExTRI2; PMID 23193914
- MAP2 (microtubule associated protein 2): ExTRI2, NTNU Curated (2 up, 0 down); PMID 20598227
- MAP2K1: ExTRI2 (2 up, 0 down); PMID 17132229, 17215959
- MAP2K3: ExTRI2, NTNU Curated (2 up, 2 down); PMID 20223820, 25633290, 31881903, 26081755
- MAP2K7: ExTRI2 (2 up, 1 down); PMID 32492656, 17126425, 22241441
- MAP3K5: ExTRI2 (4 up, 1 down); PMID 17953764, 19789335, 30948244, 12820963, 18703674
- MAP3K7: ExTRI2; PMID 27847434
- MAP4K4: ExTRI2, NTNU Curated; PMID 17113036, 15958553
- MAPK14: ExTRI2 (3 up, 0 down); PMID 33763111, 32606766, 24824222, 17172861, 20708607
- MAPK8 (mitogen-activated protein kinase 8): ExTRI2, DoRothEA_A (9 up, 6 down); PMID 21311676, 20093361, 32934683, 12221076, 25243139, 11724323, 33864161, 12503078 and 5 more
- MAPKAPK3: ExTRI2; PMID 33763111
- MAPT-AS1: ExTRI2; PMID 32139291
- MAZ: ExTRI2; PMID 32483180
- MCC: ExTRI2; PMID 27907175
- MCIDAS: ExTRI2; PMID 8168277
- MDK: ExTRI2, GEREDB (3 up, 1 down); PMID 20811700, 12883697, 30773478
- MDM2: ExTRI2, HTRI, TRRUST, TFactS, SIGNOR, GEREDB, NTNU Curated, DoRothEA_A (428 up, 160 down); PMID 11756653, 10566557, 10718212, 12902982, 15851483, 20837136, 22223137, 22532570 and 753 more
- MECP2: ExTRI2; PMID 22374402
- MED12: ExTRI2; PMID 26452386
- MED30: ExTRI2; PMID 32705436
- MEF2A: ExTRI2; PMID 32483180
- MEG3 (maternally expressed 3): ExTRI2 (4 up, 0 down); PMID 30476192, 35034894, 26850851, 30173893, 27974506
- METTL14: ExTRI2 (2 up, 0 down); PMID 36794620
- MFGE8: ExTRI2 (2 up, 0 down); PMID 17637751
- MFN2: ExTRI2, NTNU Curated (5 up, 0 down); PMID 20804729, 22510407
- MIA: ExTRI2 (2 up, 0 down); PMID 15201995
- MIB1: ExTRI2 (6 up, 1 down); PMID 18348653, 18567425, 11173581, 16293948, 9816101, 16078265, 7622288
- MICALL1: ExTRI2; PMID 28714518
- MIR107: ExTRI2 (9 up, 1 down); PMID 36612285, 26467040, 20308559, 23220650, 32994328, 29073938
- MIR122: ExTRI2; PMID 22235305
- MIR1246: ExTRI2 (8 up, 3 down); PMID 25591821, 36165173, 21637297, 22751441, 25789080
- MIR1249: ExTRI2 (3 up, 0 down); PMID 30755600
- MIR127: ExTRI2; PMID 23762330
- MIR128-1: ExTRI2; PMID 30323969
- MIR1301 (microRNA 1301): ExTRI2; PMID 25912478
- MIR130A: ExTRI2; PMID 26494558
- MIR130B: ExTRI2 (3 up, 1 down); PMID 22847613, 31012964
- MIR145: ExTRI2 (22 up, 5 down); PMID 22835608, 35968984, 19202062, 21349819, 22495929, 31886905, 22287315, 29619741 and 14 more
- MIR148A: ExTRI2 (2 up, 0 down); PMID 23321675, 33570057
- MIR148B: ExTRI2; PMID 24632606
- MIR149: ExTRI2; PMID 21896753
- MIR154: ExTRI2 (2 up, 0 down); PMID 33664574
- MIR15B: ExTRI2; PMID 29323737
- MIR16-2: ExTRI2; PMID 31163195
- MIR182: ExTRI2; PMID 22848417, 25971364
- MIR194-1: ExTRI2, GEREDB; PMID 19074875, 27981676
- MIR199A1: ExTRI2; PMID 28240316
- MIR199A2: ExTRI2 (3 up, 0 down); PMID 31148231, 22553189
- MIR200A: ExTRI2 (2 up, 0 down); PMID 26995143, 25972084, 24798859, 27329742, 32929059
- MIR200C (microRNA 200c): ExTRI2 (11 up, 0 down); PMID 21336307, 23239884, 34312289, 28745318, 21483453, 31185503, 29666469, 24039897 and 1 more
- MIR203A: ExTRI2, GEREDB (10 up, 0 down); PMID 20702634, 26397233, 25912478, 36011313, 27467502, 24219989
- MIR210: ExTRI2; PMID 35328513
- MIR215: ExTRI2 (4 up, 0 down); PMID 19074876, 19074875, 25186767, 30831320
- MIR221: ExTRI2 (2 up, 0 down); PMID 24324033, 36067838
- MIR222: ExTRI2; PMID 27525675
- MIR223: ExTRI2, NTNU Curated (6 up, 1 down); PMID 23584479, 30755230, 33951281
- MIR23A: ExTRI2 (7 up, 0 down); PMID 24942805, 24103454, 33916029, 26439986, 27274280, 30784930, 22487494
- MIR26A1: ExTRI2 (6 up, 0 down); PMID 24336073, 29719405, 26587974, 22487494
- MIR27A: ExTRI2 (4 up, 3 down); PMID 23559009, 31124563, 33613721
- MIR27B: ExTRI2; PMID 26623719
- MIR28: ExTRI2; PMID 24681953
- MIR29A: ExTRI2; PMID 34044759
- MIR30A: ExTRI2 (3 up, 2 down); PMID 29666469, 26898459, 31124131
- MIR30E: ExTRI2; PMID 26895377, 28656629
- MIR3196: ExTRI2; PMID 31911853
- MIR320A: ExTRI2 (2 up, 0 down); PMID 27816966, 32929059, 33067416
- MIR335: ExTRI2; PMID 20713524
- MIR34A: ExTRI2, GEREDB, NTNU Curated (134 up, 22 down); PMID 19221490, 17540598, 18834855, 18941118, 17554199, 20185821, 22162084, 22292433 and 202 more
- MIR34B: ExTRI2 (13 up, 5 down); PMID 22113133, 26402809, 26870271, 32083300, 25658980, 21225432, 21976676, 17996645 and 15 more
- MIR34C: ExTRI2 (12 up, 1 down); PMID 23720736, 23510477, 33550958, 20212154, 21600876, 18451145, 18056431, 20090763 and 4 more
- MIR374B: ExTRI2 (2 up, 0 down); PMID 28339062
- MIR449A: ExTRI2; PMID 22340095
- MIR486-1: ExTRI2; PMID 26183718, 27054339
- MIR506: ExTRI2; PMID 24469051
- MIR5095: ExTRI2; PMID 25144722
- MIR519D: ExTRI2 (2 up, 0 down); PMID 22262409
- MIR605: ExTRI2 (2 up, 0 down); PMID 21217645, 24739178, 25131931
- MIRLET7I: ExTRI2 (2 up, 0 down); PMID 24662829
- MITF: ExTRI2 (2 up, 0 down); PMID 26865999, 22848417, 19026785
- MKRN1 (makorin ring finger protein 1): ExTRI2; PMID 23104211
- MLIP: ExTRI2 (15 up, 1 down); PMID 17509529, 9607360, 9635829, 25633658, 9389577, 18049480, 23583370, 21087144 and 11 more
- MMP2: ExTRI2, HTRI, TRRUST, TFactS, SIGNOR, GEREDB, NTNU Curated, DoRothEA_A (39 up, 10 down); PMID 9343394, 10029407, 11792711, 19853299, 19939245, 17088079, 23048035, 25257729 and 25 more
- MMP28: ExTRI2; PMID 37821678
- MMP3: ExTRI2 (2 up, 0 down); PMID 32705171, 26580615
- MRPL41: ExTRI2; PMID 16256947, 10767578
- MSH2: ExTRI2, HTRI, TFactS, DoRothEA_A (6 up, 4 down); PMID 8630028, 10984493, 11350971, 11931386, 25301067, 10817929, 25207368, 18348455 and 11 more
- MST1: ExTRI2, NTNU Curated (7 up, 1 down); PMID 16170349, 23555710, 29766810, 21516123
- MT1A: ExTRI2 (2 up, 0 down); PMID 27049123
- MT1E: ExTRI2; PMID 27049123
- MT1X: ExTRI2; PMID 27049123
- MT2A: ExTRI2 (4 up, 0 down); PMID 27049123, 28604612, 23330981
- MTCH2: ExTRI2; PMID 28498397
- MTF1: ExTRI2; PMID 17477370
- MUC1: ExTRI2 (2 up, 0 down); PMID 10202278
- MUC16: ExTRI2 (2 up, 0 down); PMID 36816942, 31902551, 12390412, 12609712, 30207285
- MUC2: ExTRI2, HTRI, TRRUST, TFactS, GEREDB, DoRothEA_A (8 up, 0 down); PMID 12374798
- MUL1: ExTRI2; PMID 37011832
- MXD4: ExTRI2; PMID 34197623
- MYB: ExTRI2; PMID 11500059, 24121269
- MYCBPAP: ExTRI2; PMID 31399545, 32580737
- MYL2: ExTRI2; PMID 30968154
- MYO6: ExTRI2, GEREDB (5 up, 1 down); PMID 20576604, 16507995
- MYOCD: ExTRI2 (3 up, 0 down); PMID 29295976, 29482449
- MYOD1: ExTRI2 (2 up, 1 down); PMID 37681900, 11121443, 25501595
- NCF2: ExTRI2, NTNU Curated (4 up, 0 down); PMID 23187810
- NCOA4: ExTRI2, NTNU Curated (3 up, 0 down); PMID 11956239, 22237799
- NDN: ExTRI2; PMID 23867447, 22776820, 28570276, 22691188, 29152105
- NDRG1: ExTRI2, SIGNOR, DoRothEA_A (13 up, 2 down); PMID 15377670, 36807585, 17442733, 26324937, 17569115, 23999030, 9766676, 33582407 and 2 more
- NDRG2: ExTRI2, GEREDB (18 up, 0 down); PMID 20673333, 30348117, 23451161, 34051015, 18689861, 24383128, 26239274, 29348517 and 1 more
- NEAT1: ExTRI2 (8 up, 4 down); PMID 31186635, 29242407, 28295289, 35568718, 35338333, 31634682, 17982676, 34395239 and 3 more
- NEDD4L: ExTRI2; PMID 37203180
- NEIL1: ExTRI2; PMID 30295739, 28140789
- NEUROD2: ExTRI2; PMID 25533343, 29226333
- NFAT5: ExTRI2; PMID 27907175
- NFATC1: ExTRI2; PMID 26795951
- NFATC2: ExTRI2; PMID 26795951
- NFKBIA: ExTRI2, GEREDB (1 up, 1 down); PMID 12700242, 10698490, 33824284
- NGB: ExTRI2 (2 up, 0 down); PMID 16957587, 16825958
- NGFR: ExTRI2; PMID 28112719, 27282385
- NINJ2: ExTRI2; PMID 38201656
- NKRF: ExTRI2; PMID 27258785
- NKX2-1: ExTRI2 (2 up, 1 down); PMID 29237428, 32368398, 25881545
- NLRC4: ExTRI2, TRRUST, SIGNOR, DoRothEA_A (12 up, 0 down); PMID 15580302, 16817903
- NLRP1: ExTRI2 (2 up, 0 down); PMID 32032660, 37215119
- NLRP10: ExTRI2, NTNU Curated (3 up, 0 down); PMID 22365966
- NLRX1: ExTRI2; PMID 32032660
- NME1: ExTRI2, TRRUST, TFactS, GEREDB, NTNU Curated, DoRothEA_A (6 up, 2 down); PMID 12669312, 17372198, 18438429
- NMNAT2: ExTRI2; PMID 24552824, 27218101
- NORAD: ExTRI2; PMID 37680988
- NOTCH1: ExTRI2, TFactS, NTNU Curated (21 up, 15 down); PMID 14991602, 20442293, 22833673, 23946688, 22374402, 17353266, 25671302, 17344417 and 19 more
- NOTCH2: ExTRI2 (2 up, 2 down); PMID 23220650, 20482849, 17534448
- NOTCH4: ExTRI2; PMID 17534448
- NOX1: ExTRI2 (2 up, 0 down); PMID 28181816, 20171273
- NOXA1: ExTRI2, SIGNOR (2 up, 0 down); PMID 19879762, 24452144
- NQO1: ExTRI2, NTNU Curated (8 up, 3 down); PMID 22154326, 17077087, 22899716, 31602497, 30908539, 34035487, 12632063, 15047108 and 3 more
- NR4A3: ExTRI2, SIGNOR (3 up, 0 down); PMID 30455429, 15574883
- NRAS: ExTRI2; PMID 24662829
- NRCAM: ExTRI2; PMID 35220890
- NRP2: ExTRI2; PMID 17308083
- NSG1: ExTRI2 (2 up, 0 down); PMID 20878061
- NT5E: ExTRI2; PMID 36778123
- NTN1: ExTRI2 (6 up, 0 down); PMID 34470826, 15573119, 32404521, 24293316, 25401416
- NUBP1: ExTRI2; PMID 11181441
- NUDT22: ExTRI2; PMID 36871087
- NUFIP2: ExTRI2; PMID 11706006
- NUMB: ExTRI2; PMID 26366217, 26598611
- NUP62: ExTRI2 (2 up, 1 down); PMID 33321290, 36958258, 29352272
- OCLN: ExTRI2; PMID 16924121
- OGDH: ExTRI2 (2 up, 0 down); PMID 28878400
- OGG1: ExTRI2, HTRI, TRRUST, SIGNOR, DoRothEA_A (8 up, 0 down); PMID 16293709, 21605570, 28643198
- OGN: ExTRI2 (2 up, 0 down); PMID 12020827, 12533723
- OLIG2 (oligodendrocyte transcription factor 2): ExTRI2; PMID 22027695
- OMA1: ExTRI2; PMID 30714136, 25112877, 37603376
- OPA1: ExTRI2; PMID 37603376, 30714136, 36675156
- OR5H2: ExTRI2; PMID 34204736
- ORC6: ExTRI2; PMID 19112505
- OSGIN1: ExTRI2 (2 up, 0 down); PMID 18499678, 22912861, 28181536
- OTX1: ExTRI2; PMID 21478910
- OVOL2: ExTRI2; PMID 35896951
- P2RX6: ExTRI2, GEREDB, DoRothEA_A (2 up, 0 down); PMID 10376970, 9242461
- P2RY6: ExTRI2; PMID 32037085
- P4HA2: ExTRI2 (2 up, 0 down); PMID 20504876
- PADI4: ExTRI2 (2 up, 0 down); PMID 19843866, 37416992, 20190809, 37140445
- PAICS (phosphoribosylaminoimidazole carboxylase and phosphoribosylaminoimidazolesuccinocarboxamide synthase): ExTRI2; PMID 10332483, 10719037, 10656489
- PAK2: ExTRI2; PMID 21541041
- PALMD: ExTRI2 (3 up, 0 down); PMID 24810057
- PANDAR: ExTRI2 (4 up, 0 down); PMID 25719249, 29069778, 33926464, 21642992, 35034894, 29434205, 30375398
- PANK1: ExTRI2 (5 up, 0 down); PMID 26467040, 20833636, 23343762
- PANX1: ExTRI2 (2 up, 0 down); PMID 37696858
- PARD3: ExTRI2; PMID 31534052
- PARN: ExTRI2; PMID 31749682
- PARP1: ExTRI2 (8 up, 6 down); PMID 27414741, 29434894, 15510008, 36902215, 24789349, 25733866, 34400889, 33179088 and 9 more
- PAX5: ExTRI2, TRRUST, DoRothEA_A (3 up, 1 down); PMID 21319196, 27029827, 22105368
- PCAT4: ExTRI2; PMID 17468839
- PCBP4: ExTRI2, GEREDB, DoRothEA_A (3 up, 0 down); PMID 10891498, 11313928, 21319196, 32085439
- PCDH10: ExTRI2 (2 up, 0 down); PMID 25590240
- PCDHB14 (protocadherin beta 14): ExTRI2; PMID 35688944
- PCK2: ExTRI2 (4 up, 0 down); PMID 24280180, 25261554, 34312289
- PCLO: ExTRI2; PMID 32675277
- PCNA: ExTRI2, HTRI, TFactS, NTNU Curated, DoRothEA_A (52 up, 28 down); PMID 16980608, 15358233, 12217864, 7909518, 8570655, 8524244, 7915517, 15777783 and 58 more
- PCYT1B: ExTRI2 (2 up, 0 down); PMID 38194288
- PDCD5: ExTRI2 (4 up, 0 down); PMID 28051100, 30144069, 25444898, 25603536
- PDE2A: ExTRI2; PMID 30862347, 26081755
- PDE4A (phosphodiesterase 4A): ExTRI2; PMID 28755423
- PDF: ExTRI2, NTNU Curated (2 up, 0 down); PMID 19100681
- PDHB: ExTRI2 (2 up, 0 down); PMID 28878400
- PDIA3: ExTRI2; PMID 26513173
- PDP1: ExTRI2; PMID 29610354
- PEBP1: ExTRI2; PMID 23814485, 20922462
- PEG3: ExTRI2, TFactS, GEREDB, DoRothEA_A (8 up, 0 down); PMID 11679586, 20502500, 11943780, 11050235
- PERP: ExTRI2, TRRUST, TFactS, SIGNOR, GEREDB, DoRothEA_A (16 up, 4 down); PMID 17344317, 15856024, 10733530, 14707288, 19158346, 32679166, 19040420, 21451571 and 23 more
- PFKL: ExTRI2; PMID 24801417
- PGA5: ExTRI2; PMID 31296660
- PGF: ExTRI2; PMID 33619227
- PGP: ExTRI2 (7 up, 3 down); PMID 25478729, 29291545, 31976328, 23470866, 21240465, 11602059, 16200870, 9988237
- PGR: ExTRI2; PMID 15565522, 30143669
- PHF20: ExTRI2 (2 up, 0 down); PMID 22864287
- PHLDA3: ExTRI2, TFactS (5 up, 1 down); PMID 25667479, 32521808, 37558703, 22548738, 25961455, 34592332, 19203586, 28240971 and 5 more
- PHRF1: ExTRI2; PMID 38030167
- PIDD1: ExTRI2, TFactS, GEREDB, DoRothEA_A (16 up, 0 down); PMID 17437012, 25256710, 38163876, 10973264, 21371439, 25958320, 26341291, 15983031 and 10 more
- PIERCE1: ExTRI2 (4 up, 0 down); PMID 21159655, 32745107, 32581195
- PIK3IP1: ExTRI2; PMID 34197623
- PIK3R1: ExTRI2, NTNU Curated (2 up, 0 down); PMID 10321740, 34944094, 32148417
- PIK3R2: ExTRI2 (2 up, 0 down); PMID 10321740, 9490416
- PINX1: ExTRI2 (2 up, 0 down); PMID 24412852
- PISD: ExTRI2 (2 up, 0 down); PMID 32093281
- PIWIL4: ExTRI2; PMID 23482763
- PKM: ExTRI2 (3 up, 2 down); PMID 27167190, 28978087, 32950968, 35667517, 37332080, 35658233
- PLAGL1: ExTRI2, TRRUST, DoRothEA_A (2 up, 0 down); PMID 11896574, 21810943
- PLAUR: ExTRI2, GEREDB (4 up, 7 down); PMID 17548471, 14990988, 37661069, 18836029
- PLCD1: ExTRI2; PMID 35301686
- PLK2: ExTRI2, DoRothEA_A (6 up, 0 down); PMID 31834974, 12897130, 29448085, 32458023, 22548738, 23266469, 17912033, 16868416 and 8 more
- PLK3: ExTRI2, TRRUST, DoRothEA_A (3 up, 0 down); PMID 16581545, 21394211, 16288013, 15671037, 25401416
- PLPPR4: ExTRI2 (5 up, 0 down); PMID 9627114, 9781666, 10415858
- PLSCR1: ExTRI2 (2 up, 0 down); PMID 32017928
- PLTP: ExTRI2 (3 up, 0 down); PMID 36309086, 32675277, 22037227
- PLXNA2 (plexin A2): ExTRI2; PMID 36658114
- PLXNB3: ExTRI2; PMID 32675277
- PMAIP1: ExTRI2, TRRUST, TFactS, GOA, SIGNOR, NTNU Curated, DoRothEA_A (156 up, 24 down); PMID 14695212, 15856024, 10807576, 14500851, 15598651, 26334721, 16202244, 27270209 and 215 more
- PML: ExTRI2, TRRUST, TFactS, DoRothEA_A (12 up, 0 down); PMID 14992722, 23486996, 24915467, 22904064, 9398618, 25989210, 36778116, 33333786 and 5 more
- PMP22: ExTRI2 (3 up, 0 down); PMID 19158346, 19040420, 32679166, 21451571, 33731308, 24066004, 28925397
- PMS2: ExTRI2, SIGNOR, DoRothEA_A (3 up, 0 down); PMID 15781865
- PNRC1: ExTRI2; PMID 34197623
- POLA1: ExTRI2; PMID 1409626, 9690508
- POLG: ExTRI2 (2 up, 0 down); PMID 28400988, 16585172
- POLH: ExTRI2; PMID 16449651, 32416609, 25268038
- POLK: ExTRI2, GEREDB (3 up, 3 down); PMID 15202001, 15333004, 35800380
- POMC (proopiomelanocortin): ExTRI2, GEREDB (9 up, 1 down); PMID 17350573, 19449448, 18510673, 19098008, 17630965, 26774381, 21536413, 33320376 and 4 more
- PPIB: ExTRI2; PMID 29876924
- PPM1D: ExTRI2, NTNU Curated, DoRothEA_A (54 up, 15 down); PMID 19015127, 30576481, 15126337, 20093361, 32458023, 12584171, 20668064, 32782541 and 54 more
- PPM1E: ExTRI2; PMID 35132916
- PPP1R13B: ExTRI2 (4 up, 2 down); PMID 29731851, 28594407, 15731768, 22552744, 28656647, 38195541, 36638096, 15757645
- PPP1R13L: ExTRI2 (7 up, 4 down); PMID 20840860, 34610339, 29022915, 12524540, 26343523, 17906639, 35758642
- PPP1R15A: ExTRI2 (3 up, 0 down); PMID 16709241, 19146679, 15316935, 8139541
- PPP5C: ExTRI2; PMID 15374638
- PRAP1: ExTRI2, NTNU Curated (5 up, 0 down); PMID 23235459
- PRDM1: ExTRI2, DoRothEA_A; PMID 17264218
- PRDX1: ExTRI2; PMID 16414373
- PRDX3 (peroxiredoxin 3): ExTRI2; PMID 20382856, 37481144
- PREP: ExTRI2 (2 up, 0 down); PMID 35464773
- PRG3: ExTRI2, TRRUST, DoRothEA_A; PMID 12135761, 11107143
- PRKAA2: ExTRI2 (5 up, 1 down); PMID 34298826, 29286156, 20693263, 24857548, 22676643, 19225536
- PRKCD: ExTRI2 (6 up, 0 down); PMID 26884258, 27130668, 16959223
- PRKCSH: ExTRI2; PMID 28929344
- PRKDC: ExTRI2 (3 up, 0 down); PMID 24979766, 25125259, 27693638, 29309644
- PRKG1: GEREDB; PMID 19955367
- PRKN: NTNU Curated; PMID 21930938, 23644658
- PRKRA (protein activator of interferon induced protein kinase EIF2AK2): ExTRI2; PMID 22214662, 21935352

Regulator: TP53 (tumor protein p53)
